C1QTNF2
Organism: Homo sapiens
Identifier: Q9BXJ5
Protein name: Complement C1q tumor necrosis factor-related protein 2

Regulation collected from pathway and interaction resources:
- Binding partners, no direction known: HPCAL1 [HuRI, IntAct; PMID 25416956, 32296183]; KLHL12 [HuRI, IntAct; PMID 25416956, 32296183]; NCALD [HuRI, IntAct; PMID 25416956, 32296183]

Intercellular roles and location: ecm, intracellular, ligand, secreted